EC 1.1.1.369: D-chiro-inositol 1-dehydrogenase (BRENDA)
Reaction: 1D-chiro-inositol + NAD+ = 2D-2,3,5/4,6-pentahydroxycyclohexanone + NADH + H+
Class: Oxidoreductases > Acting on the CH-OH group of donors > With NAD+ or NADP+ as acceptor
Synonyms: IDH, iolG, TM0414
MetaCyc pathways: myo-, chiro- and scyllo-inositol degradation

Ramaley, R.; Fujita, Y.; Freese, E. Purification and properties of Bacillus subtilis inositol dehydrogenase (1979), J. Biol. Chem., 254, 7684-7690.
Organisms: Bacillus subtilis, Bacillus subtilis 168
Protein: iolG (P26935) [Bacillus subtilis, Bacillus subtilis 168]
Substrates and products: the enzyme can remove only the single equatorial hydrogen of the cyclitol or pyranose ring. Inositol dehydrogenase requires NAD+ and does not react with 2-deoxy-D-glucose or scyllo-inositol. Enzyme also functions as inositol dehydrogenase and accepts alpha-D-glucose and D-xylose [Bacillus subtilis, Bacillus subtilis 168]
Cofactors: NAD+ [Bacillus subtilis]
Expression: down-regulated (enzyme synthesis is repressed by D-glucose) [Bacillus subtilis]; up-regulated (enzyme synthesis is induced by myo-inositol) [Bacillus subtilis]
Subunits: tetramer (4 * 39000, SDS-PAGE) [Bacillus subtilis]
Molecular weight: 39000 Da (4 * 39000, SDS-PAGE) [Bacillus subtilis]; 155000-160000 Da (sucrose density gradient centrifugation) [Bacillus subtilis]
pI: 4.4 (isoelectric focusing) [Bacillus subtilis]

Yoshida, K.; Yamaguchi, M.; Morinaga, T.; Ikeuchi, M.; Kinehara, M.; Ashida, H. Genetic modification of Bacillus subtilis for production of D-chiro-inositol, an investigational drug candidate for treatment of type 2 diabetes and polycystic ovary syndrome (2006), Appl. Environ. Microbiol., 72, 1310-1315.
Organisms: Bacillus subtilis, Bacillus subtilis 168
Protein: iolG (P26935) [Bacillus subtilis, Bacillus subtilis 168]
Natural substrates and products: 1D-chiro-inositol + NAD+ <=> 2D-2,3,5/4,6-pentahydroxycyclohexanone + NADH + H+ (the enzyme is part of a myo-inositol/D-chiro-inositol degradation pathway leading to acetyl-CoA) [Bacillus subtilis, Bacillus subtilis 168]
Substrates and products: 1D-chiro-inositol + NAD+ <=> 2D-2,3,5/4,6-pentahydroxycyclohexanone + NADH + H+ (1D-chiro-inositol i.e. 1,2,4/3,5,6-cyclohexane-1,2,3,4,5,6-hexol) [Bacillus subtilis, Bacillus subtilis 168]
Cloning: expression in Escherichia coli as a C-terminal His6 tag fusion protein [Bacillus subtilis]
Purification: purified as a C-terminal His6 tag fusion protein [Bacillus subtilis]
Names used: iolG [Bacillus subtilis]

Rodionova, I.A.; Leyn, S.A.; Burkart, M.D.; Boucher, N.; Noll, K.M.; Osterman, A.L.; Rodionov, D.A. Novel inositol catabolic pathway in Thermotoga maritima (2013), Environ. Microbiol., 15, 2254-2266.
Organisms: Thermotoga maritima, Thermotoga maritima DSM 3109
Protein: iolG (Q9WYP5) [Thermotoga maritima, Thermotoga maritima DSM 3109]
Substrates and products: 1D-chiro-inositol + NAD+ -> 2D-2,3,5/4,6-pentahydroxycyclohexanone + NADH + H+ [Thermotoga maritima, Thermotoga maritima DSM 3109]; The enzyme also catalyses the reaction of EC 1.1.1.18, inositol 2-dehydrogenase, and can also use D-glucose and D-xylose. Inositol is the preferred substrate [Thermotoga maritima, Thermotoga maritima DSM 3109]
KM: 2.9 mM for 1D-chiro-inositol (pH 8.8, 60°C) [Thermotoga maritima]
kcat: 1 s-1 for 1D-chiro-inositol (pH 8.8, 60°C) [Thermotoga maritima]
kcat/KM: 345 mM-1 s-1 for 1D-chiro-inositol (pH 8.8, 60°C) [Thermotoga maritima]
Names used: iolG [Thermotoga maritima]; TM0414 [Thermotoga maritima]

Yoshida, K.I.; Aoyama, D.; Ishio, I.; Shibayama, T.; Fujita, Y. Organization and transcription of the myo-inositol operon, iol, of Bacillus subtilis (1997), J. Bacteriol., 179, 4591-4598.
Organisms: Bacillus subtilis, Bacillus subtilis 168
Protein: iolG (P26935) [Bacillus subtilis, Bacillus subtilis 168]
Function: physiological function (enzyme forms part of the iol operon for myo-inositol catabolism, consisting of 10 iol genes, iolA to iolJ. iolG corresponds to idh, encoding myo-inositol 2-dehydrogenase. Disruption of the iol promoter prevents synthesis of the iol transcript as well as that of Idh. Immediately upstream of the iol operon, two genes iolR and iolS with divergent orientations to the iol operon are localized. Disruption of iolR but not iolS causes constitutive synthesis of the iol transcript and Idh. The iolRS genes are cotranscribed from another inositol-inducible promoter) [Bacillus subtilis]
Names used: IDH [Bacillus subtilis]; iolG [Bacillus subtilis]